Activation of MRS reconfigures mitochondrial metabolism in yeast
Role of the ISR-ATF4 pathway and its cross talk with Nrf2 in mitochondrial quality control. Shuya Kasai, et al. J Clin Biochem Nutr. 2019 Jan;64(1):1-12. PMC6348405, F2

Activation of MRS reconfigures mitochondrial metabolism in yeast. Glutamate starvation and mitochondrial respiratory deficiency in mtDNA-depleted cells (ρ0 cells) activate MRS to express genes involved in mitochondrial TCA cycle (CIT1, ACO1 and IDH1/2) and the peroxisomal glyoxylate cycle (CIT2). When the RTG pathway is not in operation, the basic helix-loop-helix leucine zipper transcription factors, Rtg1 and Rtg3 are sequestered to the cytoplasm where Rtg3 is hyperphosphorylated. Mks1 promotes Rtg3 hyperphosphorylation by somehow preventing the Rtg3 dephosphorylation and negatively regulates the pathway. When the retrograde pathway is turned on, Rtg3 becomes partially dephosphorylated, enters the nucleus together with Rtg1 and binds R box to activate transcription. Rtg2, a cytoplasmic protein with an N-terminal ATP-binding domain, localizes upstream of Rtg1 and Rtg3. In the absence of Rtg2, CIT2 is no longer responsive to mitochondrial abnormality. Rtg2 binds to and inactivates Mks1, enabling for activation of Rtg1/3 and the RTG pathway. Physiological concentrations of ATP dissociates Mks1 from Rtg2 and negatively regulates the pathway.() The SPS complex is a sensor for external amino acids and important for the glutamate repression of the RTG pathway and the inactivation of the SPS sensor system results in Rtg2-dependent increase of CIT2 expression and a loss of glutamate repression. Lst8, which is an integral component of the target of rapamycin (TOR) complexes, is also a negative regulator of the RTG pathway and regulates the RTG pathway at two points: upstream and downstream of Rtg2. Rtg1/3-dependent gene expression is activated in cells in which TOR signaling mediated by the PI kinase-related kinases, Tor1 and Tor2, is inhibited by the immunosuppressant rapamycin. Mitochondrial dysfunction induces alternative retrograde signaling pathway to induce ATO3 expression in a manner dependent on SPS and Gcn4 but not Rtg2. AAP, amino acid permease; ACO1, aconitate hydratase; α-KG, α-ketoglutarate; ATO3, ammonia transport outward 3; CIT, citrate synthase; IDH, isocitrate dehydrogenase; Lst8, lethal with sec thirteen 8; Mks1, multicopy kinase suppressor 1; OAA, oxaloacetate; RTG, retrograde regulation; SPS, Ssy1p-Ptr3p-Ssy5.

Text mining of the figure suggests these Homo sapiens genes: MKS1, ACO1, CDH2, CDH1
